# EN2
Type: protein
Organism: Homo sapiens
Identifier: P19622
Protein name: Homeobox protein engrailed-2

Curated causal relations that act on it:
HNuRF (complex: SMARCA1, RBBP4, BPTF, RBBP7) increases the expression of EN2 (indirect).
  Evidence (PMID 14609955; Homo sapiens): Human NURF (hNURF) is enriched in brain, and we demonstrate that it regulates human Engrailed, a homeodomain protein that regulates neuronal development in the mid-hindbrain. Furthermore, we show that hNURF potentiates neurite outgrowth in cell culture. Taken together, our data suggess a role for an ISWI complex in neuronal growth. ) ChIP assays localize hNURF specifically to engrailed-1 (en-1) and engrailed-2 (en-2) promoters.